Inhibitors of Rho GTPase and Rho kinase lower IOP by increasing aqueous humor outflow through the conventional pathway and exhibit neuroprotective effects by stimulating axonal outgrowth and retinal ganglion cell survival
Role of the Rho GTPase/Rho Kinase Signaling Pathway in Pathogenesis and Treatment of Glaucoma: Bench to Bedside Research. Ponugoti Vasantha Rao, et al. Exp Eye Res. ;158:23-32. PMC5332476, F2

Text mining of the figure suggests these Homo sapiens genes: RHOA, C3, RHO
Text mining of the figure suggests these Mus musculus genes: Rhoa, C3, Rho, sc, tm
